EC 3.5.3.12, agmatine deiminase (SABIO-RK enzyme)
Other names: agmatine iminohydrolase; agmatine amidinohydrolase
Class: Hydrolases > Acting on carbon-nitrogen bonds, other than peptide bonds > In linear amidines

Reactions measured:
- H2O + Agmatine <-> NH3 + N-Carbamoylputrescine
- H2O + Amidines <-> NH3 + n+1 Amide